Activation, FAS leads to Synthesis, De Novo Fatty Acid (FA)
Key event relationship 133, AOP-Wiki
Upstream event: Activation, FAS
Downstream event: Synthesis, De Novo Fatty Acid (FA)

Part of:
- LXR activation leading to hepatic steatosis (AOP 34)